Pathway figure: Osteogenesis regulating signaling pathways
Paper: Epidrugs: novel epigenetic regulators that open a new window for targeting osteoblast differentiation. Mahsa Ghorbaninejad, et al. Stem Cell Res Ther. 2020;11:456. PMC7594482, F1
Text mining of the figure suggests these Homo sapiens genes: SMO, SUFU, RUNX2, FOXO1, CTNNB1, PTH, ROR2, RYK, FRAT1, RHO, CA1, FGFR1, FGFR2, GRB2, CBL, GAB1, SMAD2, SMAD3, SMAD4, SOX4

Caption: Osteogenesis regulating signaling pathways. a Hedgehog signaling pathway: Hh, an important secreted molecule of the hedgehog family, regulates cell functions during bone formation. Hh, hedgehog; Shh, Sonic hedgehog; Ihh, Indian hedgehog, Dhh; Desert hedgehog; Ptc, patched; Smo, smoothened. b Notch signaling pathway: Notch signaling has a key role in cellular development and tissue morphogenesis. Runx2, runt-related transcription factor 2; ADAM, a disintegrin and metalloprotease; TACE, tumor necrosis factor-α converting enzyme; NICD, Notch intracellular domain; CSL, C protein binding factor 1/suppressor of Hairless/Lag-1; MAML, mastermind-like, HES, hairy and enhancer of split; HEY, HES-related with YRPW motif. c Wnt signaling pathway: Wnt signaling is another signaling pathway in development and skeletal pattern. The noncanonical signaling pathway plays a role in regulating the osteoblast lineage. FZD, frizzled; LRP5 or LRP6, lipoprotein receptor-related protein 5 or 6; GSK3, glycogen synthase kinase 3; JNK, c-Jun N-terminal kinase. d PTH/ PTHrP signaling pathway: PTH may have either catabolic or anabolic effects on bone formation, depending on its route of administration. PTH, parathyroid hormone; PTHrP, PTH-related peptide; PTHR, PTH/PTHrP receptor; PKA, protein kinase A; CREB, cAMP response element binding protein. e FGF signaling pathway: FGF signaling plays an important role during skeletal development and it controls endochondral and intramembranous ossification. FGF, fibroblast growth factor. f TGF-β/BMP signaling: TGF-β and BMP signaling are of utmost importance in both bone formation during skeletal development and maintenance of postnatal bone. TGF-β, transforming growth factor-β; BMPs, bone morphogenetic proteins; R-Smad, receptor-regulated Smad; co-Smad, common-mediator Smad
